# WFDC2
Organism: Homo sapiens
Identifier: Q14508
Protein name: WAP four-disulfide core domain protein 2

Regulation collected from pathway and interaction resources:
- ESR2 (Estrogen receptor beta) induces transcription of WFDC2 [HTRI, HTRIdb, DoRothEA confidence D; PMID 20034404]
- NFIB (Nuclear factor 1 B-type) induces transcription of WFDC2 [TRRUST, DoRothEA confidence D; PMID 17511965]
- Binding partners, no direction known: ANXA2 [HINT, IntAct; PMID 25362534, 31210752]; FKBP7 [HINT, HuRI, IntAct; PMID 33961781, 32296183]; PTN [HPRD, SPIKE; PMID 16169070, 16713569]

Intercellular roles and location: ecm, extracellular, intracellular, secreted, secreted peptidase inhibitor